Organism: Carboxydothermus hydrogenoformans Z-2901
Source: RegPrecise 3
Regulator type: RNA regulatory element
Size: 4 genes in 1 operons
Method: comparative genomics reconstruction; positions are relative to the first gene's start codon

Regulated operons:
Operon moaA-moaC-mosC-moaB
  Element: AAAATAAGCTGCTCC... at -157 (score 84.1)
  moaA (CHY_0802): Molybdenum cofactor biosynthesis protein MoaA
  moaC (CHY_0803): Molybdenum cofactor biosynthesis protein MoaC
  mosC (CHY_0804): MOSC domain protein
  moaB (CHY_0805): Molybdenum cofactor biosynthesis protein MoaB

Regulon: MOCO_RNA_motif regulon
Biological process: Molybdopterin biosynthesis; Molybdenum homeostasis
Effector: Molybdenum
Regulator family: RF01055
Regulog: MOCO_RNA_motif - Thermoanaerobacterales
